Organism: Homo sapiens
Source: HumanCellMap, localization

Members (126):
ABCC4, ADAM17, ADIPOR2, AGPAT3, ALG3, ALG9, ANO10, ANO6, ANO8, ARL6IP5, ARV1, ATG9A, ATL2, ATP13A1, ATP2A2, ATP6V1F, BNIP1, BTN3A2, CERS1, CERS4, CERS5, CERS6, CHP1, CHPT1, CLGN, CLN8, CSE1L, CUL2, DGKE, DNAJB14, DNAJC25, DPY19L1, DPY19L3, EBP, EBPL, EI24, ELOVL1, ELOVL4, EMC7, ERGIC1, ERN1, FADS2, FAM241A, FITM2, FRAS1, GGCX, GOLPH3, GOSR2, GPR180, GPR89A
HACD2, HERPUD1, HM13, HMGCR, HMOX2, HSD17B11, HSD17B12, ICMT, ILVBL, ITPRIP, JAGN1, KRTCAP2, LCLAT1, LMAN1, LMBR1, LMF2, LPCAT3, LRRC8D, MARCHF6, MFSD10, ORMDL2, PEDS1, PIGB, PIGU, PIGW, POMK, PRAF2, PTDSS2, RABAC1, RDH11, REEP1, REEP5, REEP6, RETREG3, RFT1, RNF213, RTN3, RUSF1, SACM1L, SCD5, SGPL1, SGTA, SLC27A4, SLC41A3, SPTLC2, STT3A, STT3B, SYVN1, TAP1, TAP2
TAPT1, THEM6, TLCD1, TLCD2, TM9SF2, TMEM120B, TMEM161A, TMEM230, TMEM245, TMEM35B, TMEM38B, TMEM41B, TMEM43, TMEM9B, TMTC2, TMX2, TRAM1, TRRAP, TUBGCP2, UBAC2, UGT8, VMA21, WFS1, XPO6, YIF1A, YIF1B

Category: ER membrane